# Econazole
KEGG compound C08068

Properties:
Formula: C18H15Cl3N2O
Exact mass: 380.0250
Mol weight: 381.68

Comment:
Same as: D03936

Cross-references:
CAS: 27220-47-9
PubChem: 10268
ChEBI: 4754
J-GLOBAL: J10.724G
